Protein glycine
KEGG compound C05197
Also called: [Enzyme]-glycine

## Properties
- Formula: C3H4N2O2R2

## Reactions
- S-Adenosyl-L-methionine + Dihydroflavodoxin + Protein glycine <=> 5'-Deoxyadenosine + L-Methionine + Flavodoxin semiquinone + Protein glycin-2-yl radical (R04710, EC 1.97.1.4)

## Comment
- Generic compound in reaction hierarchy
- Unactivated form of glycyl radical enzymes

## Cross-references
- PubChem: 7602
- ChEBI: 10174
